MNXR118266: (R)-2-hydroxybutanoate dehydrogenase (NADP+)

Reaction: 2-oxobutanoate (MNXM159) + H(+) (MNXM1) + NADPH (MNXM738702) = (2R)-hydroxybutanoate (MNXM31548) + NADP(+) (MNXM5)
Mass and charge balanced.
Compounds:
- 2-oxobutanoate (MNXM159; chebi:16763), C4H5O3, charge -1, SMILES CCC(=O)C(=O)[O-]
- H(+) (MNXM1; mnx:PROTON), H, charge 1, SMILES [H+]
- NADPH (MNXM738702; chebi:57783), C21H26N7O17P3, charge -4, SMILES NC(=O)C1=CN([C@@H]2O[C@H](COP(=O)([O-])OP(=O)([O-])OC[C@H]3O[C@@H](N4C=NC5=C4N=CN=C5N)[C@H](OP(=O)([O-])[O-])[C@@H]3O)[C@@H](O)[C@H]2O)C=CC1
- (2R)-hydroxybutanoate (MNXM31548; chebi:232384), C4H7O3, charge -1, SMILES CC[C@@H](O)C(=O)[O-]
- NADP(+) (MNXM5; chebi:58349), C21H25N7O17P3, charge -3, SMILES NC(=O)C1=CC=C[N+]([C@@H]2O[C@H](COP(=O)([O-])OP(=O)([O-])OC[C@H]3O[C@@H](N4C=NC5=C4N=CN=C5N)[C@H](OP(=O)([O-])[O-])[C@@H]3O)[C@@H](O)[C@H]2O)=C1
EC numbers: 1.1.1; 1.1.1.272 (D-2-hydroxyacid dehydrogenase (NADP(+))); 1.1.1.28 (D-lactate dehydrogenase); 1.1.1.86 (ketol-acid reductoisomerase (NADP(+)))

The same reaction in each source database:
- MetaCyc RXN-13719 ((R)-2-hydroxybutanoate dehydrogenase (NADP+)): (R)-2-hydroxybutanoate + NADP+ <=> 2-oxobutanoate + NADPH + H+
- Rhea 83043: (2R)-hydroxybutanoate + NADP(+) = 2-oxobutanoate + NADPH + H(+)
- SABIO-RK 9610: H+ + NADPH + 2-Oxobutyrate = NADP+ + D-2-Hydroxybutyrate
- ModelSEED rxn48536 ((R)-2-hydroxybutanoate dehydrogenase (NADP+)): NADP + (R)-2-hydroxybutyrate = NADPH + H+ + 2-Oxobutyrate
